Gluconeogenesis (MetaCyc pathway class)

ModelSEED biochemistry holds 39 reactions in this class.

Broader classes: Sugar Biosynthesis; Carbohydrate Biosynthesis

Pathways whose reactions all fall in this class (7):
- CO2 fixation into oxaloacetate (anaplerotic) (2 reactions)
- D-sorbitol biosynthesis I (3 reactions)
- gluconeogenesis I (16 reactions)
- gluconeogenesis II (Methanobacterium thermoautotrophicum) (30 reactions)
- gluconeogenesis III (14 reactions)
- L-malate degradation II (1 reactions)
- reductive acetyl coenzyme A pathway II (autotrophic methanogens) (12 reactions)